# PRKD3 (protein kinase D3)

Organism: Homo sapiens
Source: PhosphoSitePlus kinase-substrate dataset
Notation: residue and position, then seven residues on each side, with modifiable residues in lower case

Substrates (5):
- CTTN (cortactin): S298 EKLAkHEsQQDyskG in HS1_rep (in vivo)
- GIT1 (GIT ArfGAP 1): S46 RSLGRHIsIVkHLRH in ArfGap (in vivo and in vitro)
- HDAC5 (histone deacetylase 5): S498 RPLSRtQsSPLPQsP (in vitro)
- MFF (mitochondrial fission factor): S172 GQLVRNDsLWHRsDs in Miff (in vivo)
- PRKD1 (protein kinase D1): S738 ARIIGEksFRRsVVG in Pkinase (in vivo); S742 GEksFRRsVVGtPAy in Pkinase (in vivo)
